GINS complex
Organism: Mus musculus
Complex Portal accession: CPX-4502
Also called: Go, Ichi, Ni and San complex; Sld5-Psf1-Psf2-Psf3 complex
Assembly: Heterotetramer

Required for the initiation of replication and for replication fork progression, mediating interactions with replication factors. Binds to and enhances the enzymatic function of the MCM helicase (CPX-2941) during the initiation and elongation stages of replication. Core component of the replicative helicase CMG (CPX-4541) complex that serves as the replicative helicase unwinding duplex DNA ahead of moving replication fork during chromosome duplication. Also appears to interact with and stimulate the polymerase activities of DNA polymerase epsilon complex (CPX-2109) and the DNA polymerase alpha:primase complex (CPX-2088).

Properties: The four subunits of GINS complex are homologous and consist of two domains each: an alpha-helical and a beta-strand domains. They contact each other mainly through alpha-helices to form a horseshoe shape. Can form dimers of tetramers in solution. MW= 100 kDa

Gene Ontology: GINS complex (GO:0000811); nucleus (GO:0005634); single-stranded DNA binding (GO:0003697); DNA replication (GO:0006260)

Components:
1. Gins4 (DNA replication complex GINS protein SLD5, UniProt Q99LZ3), 1 copy
2. Gins3 (DNA replication complex GINS protein PSF3, UniProt Q9CY94), 1 copy
3. Gins1 (DNA replication complex GINS protein PSF1, UniProt Q9CZ15), 1 copy
4. Gins2 (DNA replication complex GINS protein PSF2, UniProt Q9D600), 1 copy

Evidence: biological system reconstruction evidence based on orthology evidence used in manual assertion (ECO:0005544)
References: PMID 17557111, PMID 17467990, PMID 28071757